Organism: Homo sapiens

Receptors in cell-cell communication lists:
- [this ligand] (Protocadherin gamma-A7): listed by CellChatDB v2, ConnectomeDB2025; PCDH signalling; cell-cell contact; inferred from the human pair; PMID 35253643, 32694982, 25171406
- DLG4 (MAGUK scaffold protein DLG4): listed by NicheNet v1; predicted

Ligand: PCDHGA7
Protein name: Protocadherin gamma-A7